NADH repair (prokaryotes) (MetaCyc pathway; reactions matched in BKMS-react)

1. (6R)-6beta-hydroxy-1,4,5,6-tetrahydronicotinamide-adenine dinucleotide = (6S)-6beta-hydroxy-1,4,5,6-tetrahydronicotinamide-adenine dinucleotide
   enzyme: NAD(P)H-hydrate epimerase (EC 5.1.99.6) [Homo sapiens NAXE; Mus musculus Naxe; Saccharomyces cerevisiae S288C NNR1; Escherichia coli K-12 nnr; Arabidopsis thaliana PPOX1]
   note: natural substrates
   ids: MetaCyc RXN-12752; SABIO-RK 16108; BRENDA BR50341,BS419695
2. ADP + (6S)-6beta-hydroxy-1,4,5,6-tetrahydronicotinamide-adenine dinucleotide = AMP + phosphate + NADH
   enzyme: ADP-dependent NAD(P)H-hydrate dehydratase (EC 4.2.1.136) [Escherichia coli K-12 nnr; Bacillus subtilis subsp. subtilis str. 168 nnrD]
   note: natural substrates
   ids: MetaCyc RXN0-6727; SABIO-RK 16106; BRENDA BR50328
3. NADH + H2O = (S)-NADHX
   enzyme:  (EC SPONTANEOUS)
   note: Studies in the 1950's have shown that glyceraldehyde 3-phosphate dehydrogenase slowly catalyzes the formation of NADHX from NADH |CITS: [Rafter54]|. The equilibrium of this hydration reaction is in favor (100/1) of the hydrated form |CITS: [3061454]|, making the reaction virtually irreversible.  In addition, NADHX can be formed spontaneously from NADH under slightly acidic conditions.; natural substrates
   ids: MetaCyc RXN-12753
4. NADH + H2O = (R)-NADHX
   enzyme:  (EC SPONTANEOUS)
   note: Studies in the 1950's have shown that glyceraldehyde 3-phosphate dehydrogenase slowly catalyzes the formation of NADHX from NADH |CITS: [Rafter54]|. The equilibrium of this hydration reaction is in favor (100/1) of the hydrated form |CITS: [3061454]|, making the reaction virtually irreversible.  In addition, NADHX can be formed spontaneously from NADH under slightly acidic conditions.; natural substrates
   ids: MetaCyc RXN-12754
Gene names in square brackets are Swiss-Prot proteins with that EC number.